phenalen-1-one
Danio rerio, Comparative Toxicogenomics Database, MeSH C038036

Effects on cell and tissue processes:
- [phenalen-1-one affects larval development] which affects axis specification, in Body Regions (PMID 29094189)
- [phenalen-1-one affects larval development] which affects brain development, in Body Regions (PMID 29094189)
- [phenalen-1-one affects larval development] which affects caudal fin development, in Body Regions (PMID 29094189)
- [phenalen-1-one affects larval behavior] which affects chemosensory behavior (PMID 29094189)
- [phenalen-1-one affects larval development] which affects circulatory system development, in Body Regions (PMID 29094189)
- phenalen-1-one affects embryo development, in Embryo, Nonmammalian (PMID 29094189)
- [phenalen-1-one affects larval development] which affects eye development, in Body Regions (PMID 29094189)
- phenalen-1-one affects larval behavior (PMID 29094189)
- [phenalen-1-one affects larval behavior] which affects optomotor response (PMID 29094189)
- phenalen-1-one affects larval development, in Body Regions (PMID 29094189)
- phenalen-1-one affects larval development, in Yolk Sac (PMID 29094189)
- phenalen-1-one affects larval development, in Jaw (PMID 29094189)
- [phenalen-1-one affects larval development] which affects otolith development, in Body Regions (PMID 29094189)
- [phenalen-1-one affects larval development] which affects pectoral fin development, in Body Regions (PMID 29094189)
- [phenalen-1-one affects larval development] which affects pericardium development, in Body Regions (PMID 29094189)
- [phenalen-1-one affects larval development] which affects somite development, in Body Regions (PMID 29094189)
- [phenalen-1-one affects larval development] which affects swimming behavior, in Body Regions (PMID 29094189)
